Organism: Homo sapiens
Source: CORUM
Cell line: 293 cells
Purification: coimmunoprecipitation
Reference: PMID 19606496

Subunits (2):
- SIX3 (SIX homeobox 3): Homeobox protein SIX3
- EYA4 (EYA transcriptional coactivator and phosphatase 4): Eyes absent homolog 4

Complex: EYA4-SIX3 complex
Functions: nucleus; DNA-templated transcription
